# NagQ regulon

Organism: Sinorhizobium meliloti 1021
Source: RegPrecise 3
Regulator type: Transcription factor
Regulation mode: repressor
Size: 10 genes in 2 operons
Method: comparative genomics reconstruction; positions are relative to the first gene's start codon

Regulated operons:
- murQ-nagT-nagU-nagV-nagD-nagW. Site: TGGTATTTTTTTGGCATT at -43 (score 6.3). Genes: murQ (SMc02874): N-acetylmuramic acid 6-phosphate etherase (EC 4.2.-.-); nagT (SMc02873): N-Acetyl-D-glucosamine ABC transport system, sugar-binding protein; nagU (SMc02872): N-Acetyl-D-glucosamine ABC transport system, permease protein 1; nagV (SMc02871): N-Acetyl-D-glucosamine ABC transport system, permease protein 2; nagD (SMc02870): Hypothetical oxidoreductase related to N-acetylglucosamine utilization; nagW (SMc02869): N-Acetyl-D-glucosamine ABC transport system ATP-binding protein.
- nagK-nagQ-nagB2-nagA. Site: AATGCCAAAAAAATACCA at -174 (score -1.5). Genes: nagK (SMc02875): N-acetylglucosamine kinase of eukaryotic type (EC 2.7.1.59); nagQ (SMc02876): Transcriptional regulator of N-Acetylglucosamine utilization, GntR family; nagB2 (SMc02877): Glucosamine-6-phosphate deaminase [isomerizing], alternative (EC 3.5.99.6); nagA (SMc02878): N-acetylglucosamine-6-phosphate deacetylase (EC 3.5.1.25).

Biological process: N-acetylglucosamine utilization
Effector: N-acetylglucosamine
Regulator family: GntR/Others
Regulator locus tag: SMc02876
Regulog: NagQ - Rhizobiales
